MNXR178551: RXN2GG-5354.c

Reaction: CPD2GG-5266 (MNXM507085) = soyasapogenol B (MNXM731991)
Not balanced or not checked.
Compounds:
- CPD2GG-5266 (MNXM507085; seedM:cpd28853)
- soyasapogenol B (MNXM731991; seedM:cpd28844)
EC numbers: 1.14.-.-

The same reaction in each source database:
- ModelSEED rxn28831 (RXN2GG-5354.c): CPD2GG-5266 = soyasapogenol B
